Organism: Rickettsia prowazekii (strain Madrid E)

Sub-pathway: L-threonine from L-aspartate
Step 1 of 5: Aspartokinase, gene lysC (RP753), UniProt Q9ZCI7, EC 2.7.2.4
  L-aspartate + ATP = 4-phospho-L-aspartate + ADP [RHEA:23776]
Step 2 of 5: Aspartate-semialdehyde dehydrogenase, gene asd (RP316), UniProt Q9ZDL2, EC 1.2.1.11
  L-aspartate 4-semialdehyde + phosphate + NADP(+) = 4-phospho-L-aspartate + NADPH + H(+) [RHEA:24284]
  Function: Catalyzes the NADPH-dependent formation of L-aspartate-semialdehyde (L-ASA) by the reductive dephosphorylation of L-aspartyl-4-phosphate.
  Evidence for the pathway: by sequence model

Pathway: L-threonine biosynthesis (amino-acid biosynthesis) in Rickettsia prowazekii (strain Madrid E).
